Organism: Homo sapiens
Source: OmniPath curated transcription factor targets

Targets, with the resources that list them (213):
- NEUROD2: ENCODE-proximal
- SIX2: ENCODE-proximal
- CLTC: ENCODE-distal
- NR2F1: ENCODE-proximal
- PAX3: ENCODE-proximal
- TBX4: ENCODE-proximal
- LHX9: ENCODE-proximal
- EN2 (engrailed homeobox 2): ENCODE-proximal
- GAD2: ENCODE-proximal
- FOXF2 (forkhead box F2): ENCODE-proximal
- GPR183 (G protein-coupled receptor 183): ENCODE-distal
- SYT15: ENCODE-proximal
- FOXB2: ENCODE-proximal
- FMNL1 (formin like 1): ENCODE-distal
- ARX: ENCODE-proximal
- OSR1: ENCODE-proximal
- GAD1 (glutamate decarboxylase 1): ENCODE-proximal
- GSX2: ENCODE-proximal
- OTX1: ENCODE-proximal
- OSR2: ENCODE-proximal
- ONECUT2: ENCODE-proximal
- BAHCC1 (BAH domain and coiled-coil containing 1): ENCODE-proximal
- DLX4: ENCODE-proximal
- NXPH1: ENCODE-proximal
- POU4F2: ENCODE-proximal
- HOXD11 (homeobox D11): ENCODE-proximal
- DMRT3: ENCODE-proximal
- FOXJ1: ENCODE-proximal
- HOXD13: ENCODE-proximal
- NEUROG2: ENCODE-proximal
- USP20: ENCODE-distal
- RGS20 (regulator of G protein signaling 20): ENCODE-proximal
- LHX1: ENCODE-proximal
- HMX1: ENCODE-proximal
- PAX7: ENCODE-proximal
- EMX1: ENCODE-proximal
- SIX3: ENCODE-proximal
- WNT10B: ENCODE-proximal
- WNT5A (Wnt family member 5A): ENCODE-proximal
- WNT1: ENCODE-proximal
- VGF: ENCODE-proximal
- POU3F2: ENCODE-proximal
- HMX3: ENCODE-proximal
- SKOR1: ENCODE-proximal
- LHX5: ENCODE-proximal
- PAX1: ENCODE-proximal
- FEZF2: ENCODE-proximal
- DLX6: ENCODE-proximal
- CRYBA2: ENCODE-proximal
- PTGIR: ENCODE-distal
- SOX1: ENCODE-proximal
- FOXC1: ENCODE-proximal
- SIX1: ENCODE-proximal
- ZIC4: ENCODE-proximal
- IRX3: ENCODE-proximal
- SIM2: ENCODE-proximal
- TFEB: ENCODE-distal
- MNX1 (motor neuron and pancreas homeobox 1): ENCODE-proximal
- SATB2: ENCODE-proximal
- PTPRE: ENCODE-distal
- FOXL2NB: ENCODE-proximal
- CCDC140: ENCODE-proximal
- SIX6: ENCODE-proximal
- ZIC1: ENCODE-proximal
- WT1: ENCODE-proximal
- CRYAB: ENCODE-distal
- TBX5: ENCODE-distal, ENCODE-proximal
- HOXA11: ENCODE-proximal
- BARX1: ENCODE-proximal
- HOXD12: ENCODE-proximal
- EVX2: ENCODE-proximal
- SOX17: ENCODE-proximal
- BMP4: ENCODE-proximal
- BARHL2: ENCODE-proximal
- PRRX1: ENCODE-proximal
- NAV2: ENCODE-distal
- MEGF11: ENCODE-proximal
- PAX9: ENCODE-proximal
- CDKN2A: CollecTRI, ENCODE-proximal, ExTRI; PMID 19798104, 23255392
- ZNF503-AS2: ENCODE-proximal
- OLIG2: ENCODE-proximal
- IRX5: ENCODE-proximal
- GFI1 (growth factor independent 1 transcriptional repressor): ENCODE-proximal
- UNCX: ENCODE-proximal
- NKX2-3: ENCODE-proximal
- CCNO: ENCODE-proximal
- ARMC6: ENCODE-distal
- LINC02875: ENCODE-proximal
- IRX4: ENCODE-proximal
- LMX1B: ENCODE-proximal
- HOXD9: ENCODE-proximal
- POU4F1: ENCODE-proximal
- FLI1: ENCODE-proximal
- ACAN: ENCODE-distal
- HOXC9: ENCODE-proximal
- SFTA3: ENCODE-proximal
- GATA2: ENCODE-proximal
- HOXC11 (homeobox C11): ENCODE-proximal
- ATP13A4: ENCODE-distal
- SOX14: ENCODE-proximal
- EBF3: ENCODE-proximal
- VAX2: ENCODE-proximal
- EBF2: ENCODE-proximal
- ALX4: ENCODE-proximal
- GBX2: ENCODE-proximal
- NKX2-5: ENCODE-proximal
- PRDM12: ENCODE-proximal
- NRN1: ENCODE-proximal
- IRX1: ENCODE-proximal
- SHOX2: ENCODE-proximal
- RAX (retina and anterior neural fold homeobox): ENCODE-proximal
- COMP: ENCODE-distal
- FEV: ENCODE-proximal
- ZFHX3 (zinc finger homeobox 3): ENCODE-proximal
- EVX1: ENCODE-proximal
- NEUROG3: ENCODE-proximal
- CPNE5: ENCODE-distal
- NKX2-6: ENCODE-proximal
- HOXD3: ENCODE-proximal
- PITX1: ENCODE-proximal
- CDKN2C: ENCODE-proximal
- NR2F2: ENCODE-proximal
- TNRC18: ENCODE-proximal
- TBX1: ENCODE-proximal
- ARHGEF7: ENCODE-distal
- TLX1NB: ENCODE-proximal
- NKX2-1: ENCODE-proximal
- FOXB1: ENCODE-proximal
- DLX1: ENCODE-proximal
- LZTS1: ENCODE-distal
- ONECUT1: ENCODE-proximal
- PAX2: ENCODE-proximal
- TBX20 (T-box transcription factor 20): ENCODE-proximal
- HOXB7: ENCODE-proximal
- LHX2: ENCODE-proximal
- PAX6: ENCODE-proximal
- NKX2-2: ENCODE-proximal
- TBX3: ENCODE-proximal
- HSPB2: ENCODE-distal
- HAND2: ENCODE-proximal
- PIM1: ENCODE-distal
- HLX: ENCODE-proximal
- BARHL1: ENCODE-proximal
- LEF1: ENCODE-proximal
- PCDH7: ENCODE-proximal
- HOXA2: ENCODE-proximal
- NKX3-2: ENCODE-proximal
- HOXD8 (homeobox D8): ENCODE-proximal
- PRDM6: ENCODE-proximal
- ACTA1: ENCODE-distal
- SIRPB1: ENCODE-distal
- FOXA2: ENCODE-proximal
- EN1: ENCODE-proximal
- PRDM13: ENCODE-proximal
- CDH1: CollecTRI, ExTRI, SIGNOR; PMID 16356938, 21315774
- NCAM1: ENCODE-distal
- ANKRD30BL: ENCODE-proximal
- GATA3: ENCODE-proximal
- EMX2: ENCODE-proximal
- MEIS2: ENCODE-proximal
- MSX1: ENCODE-proximal
- DMRTA2: ENCODE-proximal
- FGD2: ENCODE-distal
- TLX1: ENCODE-proximal
- HOXB4: ENCODE-proximal
- HOXA9: ENCODE-proximal
- HOXB9: ENCODE-proximal
- PITX2 (paired like homeodomain 2): ENCODE-proximal
- SP9 (Sp9 transcription factor): ENCODE-proximal
- WT1-AS: ENCODE-proximal
- LBX1: ENCODE-proximal
- ONECUT3: ENCODE-proximal
- FOXF1: ENCODE-proximal
- ISL2: ENCODE-proximal
- VAX1: ENCODE-proximal
- MECOM: ENCODE-proximal
- NKX6-1: ENCODE-proximal
- TFAP2A (transcription factor AP-2 alpha): ENCODE-proximal
- CDX2: ENCODE-proximal
- PAX5: ENCODE-proximal
- GATA6: ENCODE-proximal
- DOK7: ENCODE-distal
- DLX2: ENCODE-proximal
- FBXL8: ENCODE-proximal
- CBX8: ENCODE-proximal
- HOXA10: ENCODE-proximal
- POU4F3: ENCODE-proximal
- RFX4: ENCODE-proximal
- PDE4DIP: ENCODE-proximal
- HMX2: ENCODE-proximal
- TWIST1: ENCODE-proximal
- GPR18: ENCODE-distal
- GDF7: ENCODE-proximal
- MAFB: ENCODE-proximal
- FOXL2: ENCODE-proximal
- CDK15: ENCODE-distal
- TSPEAR: ENCODE-proximal
- TBX2: ENCODE-proximal
- OLIG3: ENCODE-proximal
- HOXB8: ENCODE-proximal
- HAND1: ENCODE-proximal
- EOMES: ENCODE-proximal
- POU3F3: ENCODE-proximal
- MSX2: ENCODE-proximal
- OTP: ENCODE-proximal
- SLC32A1 (solute carrier family 32 member 1): ENCODE-proximal
- GATA4: ENCODE-proximal
- NR2E1: ENCODE-proximal
- ZNF503: ENCODE-proximal
- DLX5: ENCODE-proximal
- HOXB5: ENCODE-proximal
- FOXD2: ENCODE-proximal
- PMF1: ENCODE-proximal

Transcription factor: CTBP2 (C-terminal binding protein 2)
